# Leu_leader regulon

Organism: Shewanella halifaxensis HAW-EB4
Source: RegPrecise 3
Regulator type: RNA regulatory element
Size: 4 genes in 1 operons
Method: comparative genomics reconstruction; positions are relative to the first gene's start codon

Regulated operons:
- leuA-leuB-leuC-leuD. Element: GTGATGAAATATAAC... at -212 (score 19.3). Genes: leuA (Shal_0438): 2-isopropylmalate synthase (EC 2.3.3.13); leuB (Shal_0439): 3-isopropylmalate dehydrogenase (EC 1.1.1.85); leuC (Shal_0440): 3-isopropylmalate dehydratase large subunit (EC 4.2.1.33); leuD (Shal_0441): 3-isopropylmalate dehydratase small subunit (EC 4.2.1.33).

Biological process: Branched-chain amino acid biosynthesis
Regulator family: RF00512
Regulog: Leu_leader - Shewanellaceae
